Relations of Homo sapiens MIR6865 in Comparative Toxicogenomics Database, through Pathway Commons

MIR6865 is affected by 17beta-estradiol [PMID 30328349]; decabromodiphenyl ether [PMID 34166751].